Organism: Mus musculus

Receptors in cell-cell communication lists:
1. Robo4 (Roundabout homolog 4): listed by ConnectomeDB2025, LIANA mouse consensus; PMID 29786451
2. Tlr2 (Toll-like receptor 2): listed by ConnectomeDB2025, LIANA mouse consensus; PMID 26885373
3. Cd44 (CD44 antigen): listed by CellTalkDB; PMID 16177123, 10459018
4. Tlr4 (Toll-like receptor 4): listed by ConnectomeDB2025; inferred from the human pair; PMID 19965653

Ligand: Anxa2
Protein name: Annexin A2